Sgk1: innate immunity interactions
Curated in InnateDB. Organism: Mus musculus.

AKT1S1 interacts with Sgk1 (physical association; Sgk1 as enzyme, AKT1S1 as enzyme target). anti tag coimmunoprecipitation, epithelial cell, melanoma cell line, PMID 18570873
MTOR interacts with Sgk1 (physical association; Sgk1 as enzyme, MTOR as enzyme target). anti tag coimmunoprecipitation, epithelial cell, melanoma cell line, PMID 18570873
RPTOR interacts with Sgk1 (physical association; Sgk1 as enzyme, RPTOR as enzyme target). anti tag coimmunoprecipitation, epithelial cell, melanoma cell line, PMID 18570873